Agrobacterium tumefaciens generates and maintains multiple developmental asymmetries
Mechanisms and regulation of surface interactions and biofilm formation in Agrobacterium. Jason E. Heindl, et al. Front Plant Sci. 2014;5:176. PMC4018554, F4

Agrobacterium tumefaciens generates and maintains multiple developmental asymmetries. (A) Shown are morphological features of A. tumefaciens known to localize primarily to one pole of the bacterium, including multiple flagella, the unipolar polysaccharide (UPP), Vir pilus and type IV secretion system (T4SS). (B) Cell division in A. tumefaciens occurs by a polar budding mechanism. The cell division protein FtsZ (green) appears at the site of early constriction, from which the daughter cell buds and at which cytokinesis occurs. The rate of budding indicated is for growth in defined medium (ATGN) on agar pads. (C) The coordination of division and development (CDD) regulatory pathway. Proteins for which genetic and/or phenotypic data confirm the suggested pathway architecture are in bold typeface. Italicized proteins are present in the A. tumefaciens genome but do not have experimental support; placement of these proteins in the pathway is based on data from other model systems. Histidine kinases are colored orange, response regulators are colored blue, and a single Hpt phosphotransferase (ChpT) is in black text. The location of PdhS1 and PdhS2 is suggested by current data, but not confirmed. Note that the bacterial cell envelope in all panels is depicted as described in Figure .
